terameprocol
Homo sapiens, Comparative Toxicogenomics Database, MeSH C076852

Terameprocol results in decreased expression of mRNA:
- BIRC5, CDK1 (PMID 15958646)
- ABCB1 (PMID 16544145)

Terameprocol results in decreased expression of protein:
- BIRC5, CDK1 (PMID 15958646)

Terameprocol results in decreased activity of protein:
- SP1 (PMID 16544145)

Interactions in context:
- terameprocol inhibits the reaction [Doxorubicin results in increased expression of ABCB1 mRNA] (PMID 16544145)
- terameprocol inhibits the reaction [SP1 protein results in increased expression of ABCB1 mRNA] (PMID 16544145)
